References for The Large Conductance Mechanosensitive Ion Channel (MscL) Family (TC 1.A.22)
============================================================

Ajouz, B., C. Berrier, A. Garrigues, M. Besnard, and A. Ghazi. (1998). Release of thioredoxin via the mechanosensitive channel MscL during osmotic downshock of Escherichia coli cells. J. Biol. Chem. 273: 26670-26674.
Andersson, M., G. Okeyo, D. Wilson, H. Keizer, P. Moe, P. Blount, D. Fine, A. Dodabalapur, and R.S. Duran. (2008). Voltage-induced gating of the mechanosensitive MscL ion channel reconstituted in a tethered lipid bilayer membrane. Biosens Bioelectron 23: 919-923.
Ando C., Liu N. and Yoshimura K. (2015). A cytoplasmic helix is required for pentamer formation of the Escherichia coli MscL mechanosensitive channel. J Biochem. 158(2):109-14.
Balleza, D., F. Gómez-Lagunas, and C. Quinto. (2010). Cloning and functional expression of an MscL ortholog from Rhizobium etli: characterization of a mechanosensitive channel. J. Membr. Biol. 234: 13-27.
Bartlett, J.L., G. Levin, and P. Blount. (2004). An in vivo assay identifies changes in residue accessibility on mechanosensitive channel gating. Proc. Natl. Acad. Sci. USA 101: 10161-10165.
Bavi, N., D.M. Cortes, C.D. Cox, P.R. Rohde, W. Liu, J.W. Deitmer, O. Bavi, P. Strop, A.P. Hill, D. Rees, B. Corry, E. Perozo, and B. Martinac. (2016). The role of MscL amphipathic N terminus indicates a blueprint for bilayer-mediated gating of mechanosensitive channels. Nat Commun 7: 11984.
Bavi, N., O. Bavi, M. Vossoughi, R. Naghdabadi, A.P. Hill, B. Martinac, and Y. Jamali. (2016). Nanomechanical properties of MscL alpha helices: A steered molecular dynamics study. Channels (Austin) 0. [Epub: Ahead of Print]
Blount, P., M.J. Schroeder, and C. Kung. (1997). Mutations in a bacterial mechanosensitive channel change the cellular response to osmotic stress. J. Biol. Chem. 272: 32150-32157.
Blount, P., S.I. Sukharev, M.J. Schroeder, S.K. Nangle, and C. Kung. (1996b). Single residue substitutions that change the gating properties of a mechanosensitive channel in Escherichia coli. Proc. Natl. Acad. Sci. USA 93: 11652-11657.
Blount, P., S.I. Sukharev, P.C. Moe, M.J. Schroeder, H.R. Guy, and C. Kung. (1996a). Membrane topology and multimeric structure of a mechanosensitive channel protein of Escherichia coli. EMBO J. 15: 4798-4805.
Bucarey, S.A., K. Penn, L. Paul, W. Fenical, and P.R. Jensen. (2012). Genetic Complementation of the Obligate Marine Actinobacterium Salinispora tropica with the Large Mechanosensitive Channel Gene mscL Rescues Cells from Osmotic Downshock. Appl. Environ. Microbiol. 78: 4175-4182.
Carniello, V., B.W. Peterson, H.C. van der Mei, and H.J. Busscher. (2020). Role of adhesion forces in mechanosensitive channel gating in Staphylococcus aureus adhering to surfaces. NPJ Biofilms Microbiomes 6: 31.
Chang, G., R.H. Spencer, A.T. Lee, M.T. Barclay, and D.C. Rees. (1998). Structure of the MscL homolog from Mycobacterium tuberculosis: a gated mechanosensitive ion channel. Science 282: 2220-2226.
Chure, G., H.J. Lee, A. Rasmussen, and R. Phillips. (2018). Connecting the dots between mechanosensitive channel abundance, osmotic shock, and survival at single-cell resolution. J. Bacteriol. [Epub: Ahead of Print]
Crea, F., A. Vorkas, A. Redlich, R. Cruz, C. Shi, D. Trauner, A. Lange, R. Schlesinger, and J. Heberle. (2022). Photoactivation of a Mechanosensitive Channel. Front Mol Biosci 9: 905306.
Foo A., Battle AR., Chi G., Hankamer B., Landsberg MJ. and Martinac B. (2015). Inducible release of particulates from liposomes using the mechanosensitive channel of large conductance and L-alpha-lysophosphatidylcholine. Eur Biophys J. 44(7):521-30.
Hase, C.C., A.C. Le Dain, and B. Martinac. (1995). Purification and functional reconstitution of the recombinant large mechanosensitive ion channel (MscL) of Escherichia coli. J. Biol. Chem. 270: 18329-18334.
Haswell, E.S., R. Phillips, and D.C. Rees. (2011). Mechanosensitive channels: what can they do and how do they do it? Structure 19: 1356-1369.
Hindley, J.W., D.G. Zheleva, Y. Elani, K. Charalambous, L.M.C. Barter, P.J. Booth, C.L. Bevan, R.V. Law, and O. Ces. (2019). Building a synthetic mechanosensitive signaling pathway in compartmentalized artificial cells. Proc. Natl. Acad. Sci. USA 116: 16711-16716.
Hoffmann, T., C. Boiangiu, S. Moses, and E. Bremer. (2008). Responses of Bacillus subtilis to hypotonic challenges: physiological contributions of mechanosensitive channels to cellular survival. Appl. Environ. Microbiol. 74: 2454-2460.
Immadisetty, K., A. Polasa, R. Shelton, and M. Moradi. (2022). Elucidating the molecular basis of spontaneous activation in an engineered mechanosensitive channel. Comput Struct Biotechnol J 20: 2539-2550.
Iscla, I., R. Wray, and P. Blount. (2011). An in vivo screen reveals protein-lipid interactions crucial for gating a mechanosensitive channel. FASEB J. 25: 694-702.
Iscla, I., R. Wray, and P. Blount. (2011). The oligomeric state of the truncated mechanosensitive channel of large conductance shows no variance in vivo. Protein. Sci. 20: 1638-1642.
Kapsalis, C., B. Wang, H. El Mkami, S.J. Pitt, J.R. Schnell, T.K. Smith, J.D. Lippiat, B.E. Bode, and C. Pliotas. (2019). Allosteric activation of an ion channel triggered by modification of mechanosensitive nano-pockets. Nat Commun 10: 4619.
Katsuta, H., Y. Sawada, and M. Sokabe. (2018). Biophysical Mechanisms of Membrane-Thickness-Dependent MscL Gating: An All-Atom Molecular Dynamics Study. Langmuir. [Epub: Ahead of Print]
Kloda, A. and Martinac, B. (2002). Common evolutionary origins of mechanosensitive ion channels in archaea, bacteria and cell-walled eukarya. Archaea 1: 35-44.
Kung, C., B. Martinac, and S. Sukharev. (2010). Mechanosensitive channels in microbes. Annu. Rev. Microbiol. 64: 313-329.
Lane, B.J. and C. Pliotas. (2023). Approaches for the modulation of mechanosensitive MscL channel pores. Front Chem 11: 1162412.
Levin, G. and P. Blount. (2004). Cysteine scanning of MscL transmembrane domains reveals residues critical for mechanosensitive channel gating. Biophys. J. 86: 2862-2870.
Li J., Guo J., Ou X., Zhang M., Li Y. and Liu Z. (2015). Mechanical coupling of the multiple structural elements of the large-conductance mechanosensitive channel during expansion. Proc Natl Acad Sci U S A. 112(34):10726-31.
Liu, Z., C.S. Gandhi, and D.C. Rees. (2009). Structure of a tetrameric MscL in an expanded intermediate state. Nature 461: 120-124.
Manzer, Z.A., S. Ghosh, A. Roy, M.L. Jacobs, J. Carten, N.P. Kamat, and S. Daniel. (2023). Cell-Free Synthesis Goes Electric: Dual Optical and Electronic Biosensor via Direct Channel Integration into a Supported Membrane Electrode. ACS Synth Biol. [Epub: Ahead of Print]
Manzer, Z.A., S. Ghosh, M.L. Jacobs, S. Krishnan, W.R. Zipfel, M. Piñeros, N.P. Kamat, and S. Daniel. (2021). Cell-Free Synthesis of a Transmembrane Mechanosensitive Channel Protein into a Hybrid-Supported Lipid Bilayer. ACS Appl Bio Mater 4: 3101-3112.
Mitrokhin, V., A. Bilichenko, V. Kazanski, R. Schobik, S. Shileiko, V. Revkova, V. Kalsin, O. Kamkina, A. Kamkin, and M. Mladenov. (2023). Transcriptomic profile of the mechanosensitive ion channelome in human cardiac fibroblasts. Exp Biol Med (Maywood) 248: 2341-2350.
Naeini, V.F., M. Baniassadi, M. Foroutan, Y. Rémond, and D. George. (2022). Decisive structural elements in water and ion permeation through mechanosensitive channels of large conductance: insights from molecular dynamics simulation. RSC Adv 12: 17803-17816.
Nakamaru, Y., Y. Takahashi, T. Unemoto, and T. Nakamura. (1999). Mechanosensitive channel functions to alleviate the cell lysis of marine bacterium, Vibrio alginolyticus, by osmotic downshock. FEBS Lett. 444: 170-172.
Owada, N., M. Yoshida, K. Morita, and K. Yoshimura. (2019). Temperature-sensitive mutants of MscL mechanosensitive channel. J Biochem. [Epub: Ahead of Print]
Park, K.H., C. Berrier, B. Martinac, and A. Ghazi. (2004). Purification and functional reconstitution of N- and C-halves of the MscL channel. Biophys. J. 86: 2129-2136.
Perozo, E., A. Kloda, D.M. Cortes, and B. Martinac. (2001). Site-directed spin-labeling analysis of reconstituted Mscl in the closed state. J Gen Physiol 118: 193-206.
Pivetti, C.D., M.-R. Yen, S. Miller, W. Busch, Y.-H. Tseng, I.R. Booth, and M.H. Saier, Jr. (2003). Two families of mechanosensitive channel proteins. Microbiol. Mol. Biol. Rev. 67: 66-85.
Price, C.E., A. Kocer, S. Kol, J.P. van der Berg, and A.J. Driessen. (2011). In vitro synthesis and oligomerization of the mechanosensitive channel of large conductance, MscL, into a functional ion channel. FEBS Lett. 585: 249-254.
Saier, M.H., Jr., B.H. Eng, S. Fard, J. Garg, D.A. Haggerty, W.J. Hutchinson, D.L. Jack, E.C. Lai, H.J. Liu, D.P. Nusinew, A.M. Omar, S.S. Pao, I.T. Paulsen, J.A. Quan, M. Sliwinski, T.-T. Tseng, S. Wachi, and G.B. Young. (1999). Phylogenetic characterization of novel transport protein families revealed by genome analyses. Biochim. Biophys. Acta 1422: 1-56.
Sawada, Y., T. Nomura, B. Martinac, and M. Sokabe. (2023). A novel force transduction pathway from a tension sensor to the gate in the mechano-gating of MscL channel. Front Chem 11: 1175443.
Sharma, A., A. Anishkin, S. Sukharev, and J.M. Vanegas. (2023). Tight hydrophobic core and flexible helices yield MscL with a high tension gating threshold and a membrane area mechanical strain buffer. Front Chem 11: 1159032.
Shi, Z., Z.T. Graber, T. Baumgart, H.A. Stone, and A.E. Cohen. (2018). Cell Membranes Resist Flow. Cell 175: 1769-1779.e13.
Stieger, B., J. Steiger, and K.P. Locher. (2021). Membrane lipids and transporter function. Biochim. Biophys. Acta. Mol Basis Dis 1867: 166079. [Epub: Ahead of Print]
Sukharev, S. (1999). Mechanosensitive channels in bacteria as membrane tension reporters. FASEB J. 13: 55-61.
Sukharev, S., M. Betanzos, C.S. Chiang, and H.R. Guy. (2001). The gating mechanism of the large mechanosensitive channel MscL. Nature 409: 720-724.
Sukharev, S., M.J. Schroeder, and D.R. McCaslin. (1999). Stoichiometry of the large conductance bacterial mechanosensitive channel of E. coli. A biochemical study. J. Memb. Biol. 171: 183-193.
Sukharev, S.I., P. Blount, B. Martinac, F.R. Blattner, and C. Kung. (1994). A large-conductance mechanosensitive channel in E. coliencoded by mscL alone. Nature 368: 265-268.
Sukharev, S.I., P. Blount, B. Martinac, H.R. Guy, and C. Kung. (1996). MscL: a mechanosensitive channel in Escherichia coli. In: Organellar Ion Channels and Transporters, The Rockefeller University Press, pp. 133-141.
Wahome, P.G., A.E. Cowan, B. Setlow, and P. Setlow. (2009). Levels and localization of mechanosensitive channel proteins in Bacillus subtilis. Arch. Microbiol. 191: 403-414.
Wang, B., B.J. Lane, C. Kapsalis, J.R. Ault, F. Sobott, H. El Mkami, A.N. Calabrese, A.C. Kalli, and C. Pliotas. (2021). Pocket delipidation induced by membrane tension or modification leads to a structurally analogous mechanosensitive channel state. Structure. [Epub: Ahead of Print]
Wang, C.X., H.X. Ge, X.P. Hou, and Y.Q. Li. (2007). Roles of larger conductance mechanosensitive channels (MscL) in sporulation and Act secretion in Streptomyces coelicolor. J Basic Microbiol 47: 518-524.
Wang, Y., Y. Liu, H.A. Deberg, T. Nomura, M.T. Hoffman, P.R. Rohde, K. Schulten, B. Martinac, and P.R. Selvin. (2014). Single molecule FRET reveals pore size and opening mechanism of a mechano-sensitive ion channel. Elife 3: e01834.
Wang, Z., J.M. Jumper, S. Wang, K.F. Freed, and T.R. Sosnick. (2018). A Membrane Burial Potential with H-Bonds and Applications to Curved Membranes and Fast Simulations. Biophys. J. 115: 1872-1884.
Wiggins, P. and R. Phillips. (2004). Analytic models for mechanotransduction: gating a mechanosensitive channel. Proc. Natl. Acad. Sci. USA 101: 4071-4076.
Wray, R., J. Wang, I. Iscla, and P. Blount. (2020). Novel MscL agonists that allow multiple antibiotics cytoplasmic access activate the channel through a common binding site. PLoS One 15: e0228153.
Yoshimura, K., J. Usukura, and M. Sokabe. (2008). Gating-associated conformational changes in the mechanosensitive channel MscL. Proc. Natl. Acad. Sci. USA 105: 4033-4038.
Yoshimura, K., T. Nomura, and M. Sokabe. (2004). Loss-of-function mutations at the rim of the funnel of mechanosensitive channel MscL. Biophys. J. 86: 2113-2120.
Zhang, X., Y. Zhang, S. Tang, S. Ma, Y. Shen, Y. Chen, Q. Tong, Y. Li, and J. Yang. (2021). Hydrophobic Gate of Mechanosensitive Channel of Large Conductance in Lipid Bilayers Revealed by Solid-State NMR Spectroscopy. J Phys Chem B 125: 2477-2490.
Zhang, Y., G. Angiulli, B. Martinac, C.D. Cox, and T. Walz. (2021). Cyclodextrins for structural and functional studies of mechanosensitive channels. J Struct Biol X 5: 100053.
Zhao, Y., B. Lv, F. Sun, J. Liu, Y. Wang, Y. Gao, F. Qi, Z. Chang, and X. Fu. (2020). Rapid Freezing Enables Aminoglycosides To Eradicate Bacterial Persisters via Enhancing Mechanosensitive Channel MscL-Mediated Antibiotic Uptake. mBio 11:.